Receptor: ERL1
Organism: Arabidopsis thaliana
Protein name: LRR receptor-like serine/threonine-protein kinase ERL1

Ligands in cell-cell communication lists:
- AT4G37810: listed by PlantPhoneDB; from STRING
- CHAL: listed by PlantPhoneDB; from STRING
- CLL1: listed by PlantPhoneDB; from STRING
- CLL2: listed by PlantPhoneDB; from STRING
- EPF1 (Protein EPIDERMAL PATTERNING FACTOR 1): listed by PlantPhoneDB; from STRING; from BIOGRID; from literature
- EPF2 (Protein EPIDERMAL PATTERNING FACTOR 2): listed by PlantPhoneDB; from STRING; from BIOGRID; from literature
- SDD1: listed by PlantPhoneDB; from STRING
- STOMAGEN: listed by PlantPhoneDB; from STRING